# Bentracimab (USAN)
KEGG drug D11799

[Properties]
  Formula: C2095H3240N560O674S12
  Exact mass: 47411.3119
  Mol weight: 47440.29
  Type: Peptide Monoclonal antibody
  Sequence: (Heavy chain) QVQLQESGAE VKKPGSSVRV SCKASGGTFD SYSIHWVRQA PGQGLEWMGG IIPAFGTLSS AQDFQARVTI SADKSTSTAY MELSGLRSED TAVYYCARGS FDYYFWSASH PPNDALAIWG QGTLVTVSSA STKGPSVFPL APSSKSTSGG TAALGCLVKD YFPEPVTVSW NSGALTSGVH TFPAVLQSSG LYSLSSVVTV PSSSLGTQTY ICNVNHKPSN TKVDKRVEPK SCDK (Light chain) QSVVTQPPSV SAAPGQKVTI SCSGSNSDIG NNYVSWYQQL PGTAPKLLIY DNNKRPSGIP DRFSGSKSGT SATLAITGLQ AGDEADYYCG TWLYDRAVGL FGGGTKVTVL GQPKAAPSVT LFPPSSEELQ ANKATLVCLI SDFYPGAVTV AWKADSSPVK AGVETTTPSK QSNNKYAASS YLSLTPEQWK SHRSYSCQVT HEGSTVEKTV APTECS (Disulfide bridge: H22-H96, H156-H212, H232-L215, L22-L89, L138-L197)

[Efficacy]
  Hemostatic, Reversal agent (ticagrelor)

[Targets]
  Ticagrelor

[Comment]
  Agent for reversing the antiplatelet effects of ticagrelor

[Cross-references]
  CAS: 2260568-31-6
  PubChem: 405226665
